Left side:
- 2 x fonsecin B: CHEBI:133825; formula C16H16O6, charge 0; SMILES COc1cc(OC)c2c(O)c3c(cc2c1)OC(C)(O)CC3=O
- NADPH [NADPH(4−)]: CHEBI:57783; formula C21H26N7O17P3, charge -4; SMILES NC(=O)C1=CN([C@@H]2O[C@H](COP(=O)([O-])OP(=O)([O-])OC[C@H]3O[C@@H](n4cnc5c(N)ncnc54)[C@H](OP(=O)([O-])[O-])[C@@H]3O)[C@@H](O)[C@H]2O)C=CC1
- O2 [dioxygen]: CHEBI:15379; formula O2, charge 0; SMILES O=O
- H(+) [hydron]: CHEBI:15378; formula H, charge 1; SMILES [H+]
Right side:
- bifonsecin B: CHEBI:145921; formula C32H30O12, charge 0; SMILES COc1cc(OC)c2c(O)c3c(c(-c4c5c(c(O)c6c(OC)cc(OC)cc46)C(=O)CC(C)(O)O5)c2c1)OC(C)(O)CC3=O
- NADP(+) [NADP(3−)]: CHEBI:58349; formula C21H25N7O17P3, charge -3; SMILES NC(=O)c1ccc[n+]([C@@H]2O[C@H](COP(=O)([O-])OP(=O)([O-])OC[C@H]3O[C@@H](n4cnc5c(N)ncnc54)[C@H](OP(=O)([O-])[O-])[C@@H]3O)[C@@H](O)[C@H]2O)c1
- 2 x H2O [water]: CHEBI:15377; formula H2O, charge 0; SMILES O
Reaction SMILES (left to right): COC1=CC2=C(C(OC)=C1)/C(O)=C1/C(=O)CC(C)(O)O/C1=C/2.COC1=CC2=C(C(OC)=C1)/C(O)=C1/C(=O)CC(C)(O)O/C1=C/2.NC(=O)C1=CN([C@@H]2O[C@H](COP(=O)([O-])OP(=O)([O-])OC[C@H]3O[C@@H](N4C=NC5=C4N=CN=C5N)[C@H](OP(=O)([O-])[O-])[C@@H]3O)[C@@H](O)[C@H]2O)C=CC1.O=O.[H+]>>COC1=CC2=C(C(OC)=C1)/C(O)=C1/C(=O)CC(C)(O)O/C1=C2\C1=C2/OC(C)(O)CC(=O)/C2=C(\O)C2=C1C=C(OC)C=C2OC.NC(=O)C1=CC=C[N+]([C@@H]2O[C@H](COP(=O)([O-])OP(=O)([O-])OC[C@H]3O[C@@H](N4C=NC5=C4N=CN=C5N)[C@H](OP(=O)([O-])[O-])[C@@H]3O)[C@@H](O)[C@H]2O)=C1.[H]O[H].[H]O[H]
Status: approved, chemically balanced.

Enzymes curated in Swiss-Prot (1 proteins, 1 organisms):
- Aspergillus brasiliensis (strain CBS 101740 / IMI 381727 / IBT 21946): bfoB, Cytochrome P450 monooxygenase bfoB (A0A1L9URA0; physiological direction left-to-right; experimental; PMID:31067027)

Literature: PMID:31067027

These participants make up RHEA:62784: 2 fonsecin B + NADPH + O2 + H(+) = bifonsecin B + NADP(+) + 2 H2O
